Basolateral EGF receptor sorting regulated by functionally distinct mechanisms in renal epithelial cells
Basolateral EGF receptor sorting regulated by functionally distinct mechanisms in renal epithelial cells. Calvin U. Cotton, et al. Traffic. ;14(3):337-354. PMC4304763, F10

Schematics depicting putative EGFR sorting pathways employed during cell-cell junction assembly (A) and in established epithelial cell layers (B). (A) PKC-dependent Thr654 phosphorylation activates a latent BL sorting signal during formation of new cell-cell junctional complexes (shaded and hatched boxes). The sorting route presumably involves Rab11+ recycling endosomes based on our previous results that EGFR (T654D) co-localizes with Rab11+ in MDCK cells (). Data in this manuscript suggest the latent signal regulates recycling and retention on nascent BL membranes (dashed green). The latent signal may also divert EGFRs en route to the Ap membrane via a previously characterized N-glycan-dependent biosynthetic route (red) (). (B) We have also shown previously that BL EGFR localization is regulated by interactions between a dileucine motif 658-LL and epithelial cell specific clathrin adaptor AP1B in cells with established cell-cell TJ and AJ (solid black and grey boxes) (). Data presented in this manuscript indicate AP1B sorts EGFRs in a biosynthetic pathway most likely via post-TGN endosome sorting intermediates (solid green). We cannot exclude the possibility AP1B also regulates BL EGFR recycling under basal conditions. AJ: adherens junction; RE: recycling endosome; ER: endoplasmic reticulum; TGN: trans-Golgi network; TJ: tight junction.
